Organism: Homo sapiens

Complexes listed under this subunit:
[this subunit] x60 [PDB; PDB:8piu]
[this subunit] x2, PDK3 x4 [PDB; PDB:1y8o, PDB:1y8p, PDB:2q8i, PDB:1y8n, PDB:2pnr]

Subunit: DLAT